Organism: Homo sapiens
Category: Signaling

Proteins:
Insulin-like growth factor 1 receptor (IGF1R, P08069)

References:
PMID 26993044

Pathway: Adiponectin (PW064823)